Model of GQ folding within the actively extending telomerase complex
Telomere DNA G-quadruplex folding within actively extending human telomerase. Linnea I. Jansson, et al. Proc Natl Acad Sci U S A. 2019 May 7;116(19):9350-9359. PMC6510993, F8

Model of GQ folding within the actively extending telomerase complex. (A) At the completion of a telomere repeat, telomerase (with TERT depicted in gray and hTR in red) is annealed to the telomere DNA (blue). The schematically drawn anchor site (anchor symbol) is either engaged with the telomere DNA (Top pathway) or disengaged (Bottom pathway). Sequential repeat synthesis and primer realignment extrude telomere DNA from the active site to eventually allow for GQ formation. In the case where anchor-site contacts are maintained at this stage (Top, Middle and Right cartoons), the formation of a GQ may bias the enzyme complex toward another round of telomere repeat addition. If the anchor-site contacts are instead broken when GQ formation occurs (Bottom, Left and Middle cartoons), primer realignment results in product dissociation at this stage (Bottom, Right cartoon). (B) Extension of the mechanistic GQ model (A) illustrating the possibility and functional contribution of GQ formation in the presence of the GQ resolvase POT1–TPP1. A telomere-bound POT1–TPP1 unit engages the hTERT TEN domain via TPP1. Upon GQ formation, further POT1–TPP1 units are recruited to resolve the GQ in a 3′-to-5′ direction, resulting in fully protected telomere DNA. Concurrent telomere synthesis generates additional G-rich repeats for the process to continue in a four-repeat periodicity.

Possible Homo sapiens genes, matched automatically to the figure's text: TERT, TPP1, POT1
